(3R)-3-Isopropenyl-6-oxoheptanoyl-CoA (cpd08261) in ModelSEED biochemistry

formula C31H46N7O18P3S, charge -4, mass 930.0; SMILES C=C(C)[C@H](CCC(C)=O)CC(=O)SCCNC(=O)CCNC(=O)[C@H](O)C(C)(C)COP(=O)([O-])OP(=O)([O-])OC[C@H]1O[C@@H](n2cnc3c(N)ncnc32)[C@H](O)[C@@H]1OP(=O)([O-])[O-]; InChIKey VMTHAXKUEKKCEY-PDQACDDGSA-J

KEGG C11407; MetaCyc CPD-10054

Formed in:
- ATP + CoA + (3R)-3-Isopropenyl-6-oxoheptanoate <=> ADP + Phosphate + (3R)-3-Isopropenyl-6-oxoheptanoyl-CoA (rxn04262, EC 6.2.1.-)
- ATP + CoA + (3R)-3-Isopropenyl-6-oxoheptanoate <=> PPi + AMP + (3R)-3-Isopropenyl-6-oxoheptanoyl-CoA (rxn04373, EC 6.2.1.-)